UMP biosynthesis via salvage pathway in Pseudomonas fluorescens (strain Pf0-1)

Class: Pyrimidine metabolism

Sub-pathway: UMP from uracil
Step 1 of 1: Uracil phosphoribosyltransferase, gene upp (Pfl01_4728), UniProt Q3K6Y9, EC 2.4.2.9
  UMP + diphosphate = 5-phospho-alpha-D-ribose 1-diphosphate + uracil [RHEA:13017]
  Cofactors: Mg(2+)
  Regulation: Allosterically activated by GTP.
  Evidence for the pathway: by sequence model
